Relations of Homo sapiens HEATR5B in Comparative Toxicogenomics Database, through Pathway Commons

HEATR5B is affected by (-)-epigallocatechin 3-gallate [PMID 22079256]; 1-chloro-2,4-dinitrobenzene [PMID 17374397]; 2,2',4,4'-Tetrabromodiphenyl ether [PMID 31675489]; 2,4-dibromophenyl 2,4,6-tribromophenyl ether [PMID 31675489]; 2-methylcholine [PMID 21179406]; 3,3',5,5'-tetrabromobisphenol A [PMID 31675489]; Arsenic Trioxide [PMID 27829220]; FR900359 [PMID 37730182]; aflatoxin B1 [PMID 30157460]; benzo[a]pyrene [PMID 30157460]; benzo[a]pyrene diol epoxide I [PMID 19150397]; benzo[e]pyrene [PMID 30157460]; bisphenol A [PMID 31675489]; doxorubicin [PMID 29803840]; eugenol [PMID 17374397]; hydralazine [PMID 17183730]; ivermectin [PMID 32959892]; methapyrilene [PMID 30157460]; nickel sulfate [PMID 17374397]; potassium chromate [PMID 22079256]; urethane [PMID 28818685]; valproic acid [PMID 17183730, 23179753].